MNXR104031: Riboflavin transport (ATP dependent)

Reaction: H(+) [side 1] + riboflavin [side 1] + ADP [side 1] + phosphate [side 1] = riboflavin [side 2] + ATP [side 1] + H2O [side 1]
Mass and charge balanced. Transport between compartments.

The same reaction in each source database:
- BiGG RIBFLVt3 (Riboflavin transport (ATP dependent)): ADP C10H12N5O10P2 [cytosol] + H+ [cytosol] + Phosphate [cytosol] + Riboflavin C17H20N4O6 [cytosol] = ATP C10H12N5O13P3 [cytosol] + H2O H2O [cytosol] + Riboflavin C17H20N4O6 [extracellular]
- MetaCyc TRANS-RXN-458: riboflavin [outside] + ATP [inside] + H2O [inside] => riboflavin [inside] + ADP [inside] + phosphate [inside] + H+ [inside]
- VMH RIBFLVt3: Water [cytosol] + ATP [cytosol] + Riboflavin [extracellular] => h [cytosol] + ADP [cytosol] + hydrogenphosphate [cytosol] + Riboflavin [cytosol]
- VMH RIBFLVt3pp: Water [cytosol] + ATP [cytosol] + Riboflavin [periplasm] => h [cytosol] + ADP [cytosol] + hydrogenphosphate [cytosol] + Riboflavin [cytosol]
